MALAT1-miRNAs network regulate thymidylate synthase and affect 5FU-based chemotherapy
MALAT1-miRNAs network regulate thymidylate synthase and affect 5FU-based chemotherapy. Janusz Matuszyk. Mol Med. 2022;28:89. PMC9351108, F1

5-fluorouracil (5FU) metabolism pathways. The structure and atom numbering of 5FU is shown in the lower right corner of the figure. Antimetabolite activation pathways are marked in red. The degradation pathway for pyrimidines is marked in blue. The thymidylate synthesis is marked in green. Steps in simplified metabolic pathways: 1. Capecitabine, a 5FU prodrug, is bioactivated in the liver in a two-step process to 5’-deoxy-5-fluorouridine (doxifluridine; DFUR), while tegafur, another 5FU prodrug, is bioactivated by CYP2A6. 2. DFUR is converted to 5FU by thymidine phosphorylase (TP). 3. 5FU is sequentially converted to 5-fluorouridine monophosphate (FUMP), diphosphate (FUDP) and triphosphate (FUTP), which is an active metabolite that is mistakenly incorporated into RNA, causing RNA damage. 4. FUDP is also sequentially converted to 5-fluoro-2’-deoxyuridine diphosphate (FdUDP) and triphosphate (FdUTP), which is an active metabolite that is mistakenly incorporated into DNA, causing DNA damage. 5. TP converts 5FU to 5-fluoro-2’-deoxyuridine (FdUR). 6. Thymidine kinase (TK) converts FdUR to 5-fluoro-2’-deoxyuridine monophosphate (FdUMP). 7. FdUMP is an active metabolite that irreversibly inhibits thymidylate synthase (TS), an enzyme that catalyzes the conversion of 2’-deoxyuridine monophosphate (dUMP) to 2’-deoxythymidine monophosphate (thymidylate; dTMP). 8. Cyclically dihydrofolate (H2Folate) is reduced to tetrahydrofolate (H4Folate) which is then converted to 5,10-methylenetetrahydrofolate (CH2H4Folate). Leucovorin (folinic acid) is converted to CH2H4Folate and then stabilizes the bond formed between TS and FdUMP. 9. Dihydropyrimidine dehydrogenase (DPD) catalyzes the first step of the breakdown of 5FU (mainly in the liver) to 5,6-dihydro-5-fluorouracil (DHFU), which is further broken down into α-fluoro-β-alanine, carbon dioxide and ammonia, excreted from the body. 10. Thymidylate can be salvaged by TK from thymidine (dT) derived from dead cells. 11. FdUTP can be converted to FdUMP by dUTP pyrophosphatase and then converted back to FdUDP by UMP-CMP kinase. Based on information from Longley et al. () and maps in KEGG (Kanehisa et al. )
